Organism: Actinobacillus pleuropneumoniae serotype 5b (strain L20)

Sub-pathway: (R)-lactate from methylglyoxal
Step 2 of 2: Hydroxyacylglutathione hydrolase, gene gloB (APL_0415), UniProt A3MZD3, EC 3.1.2.6
  an S-(2-hydroxyacyl)glutathione + H2O = a 2-hydroxy carboxylate + glutathione + H(+) [RHEA:21864]
  Cofactors: Zn(2+)
  Function: Thiolesterase that catalyzes the hydrolysis of S-D-lactoyl-glutathione to form glutathione and D-lactic acid.
  Evidence for the pathway: by sequence model

Pathway: methylglyoxal degradation (secondary metabolite metabolism) in Actinobacillus pleuropneumoniae serotype 5b (strain L20).
